Glycyl-AMP + Peptidyl-carrier protein <=> AMP + Glycyl-[peptidyl-carrier protein]
KEGG reaction R12722

Equation
Glycyl-AMP + Peptidyl-carrier protein <=> AMP + Glycyl-[peptidyl-carrier protein]

Compounds
* AMP (C00020, C10H14N5O7P)
* Peptidyl-carrier protein (C21097, HSR)
* Glycyl-AMP (C22361, C12H17N6O8P)
* Glycyl-[peptidyl-carrier protein] (C22362, C2H4NOSR)

Enzymes
* glyine---[glycyl-carrier protein] ligase (EC 6.2.1.66)

Comment
* the second step of two-step reaction (see R12723, R12721+R12722)

Cross-references
* RHEA: 61703
